# GATAD2B (GATA zinc finger domain containing 2B)

Organism: Homo sapiens
Source: CollecTRI2
Regulator class: DNA-binding transcription factor
Content: signed links from curated resources and from text mining of abstracts (ExTRI2); counts in brackets are statements of an increase or a decrease

Activated targets (12):
- BRCA2 (BRCA2 DNA repair associated): ExTRI2; PMID 18765668
- CSNK2B (casein kinase 2 beta): ExTRI2; PMID 2986975
- CTNNB1 (catenin beta 1): ExTRI2; PMID 31351496
- CXCL8 (C-X-C motif chemokine ligand 8): ExTRI2; PMID 28576827
- FN1 (fibronectin 1): ExTRI2; PMID 29434913
- MIR26A1 (microRNA 26a-1): ExTRI2; PMID 26587974
- PTGS2 (prostaglandin-endoperoxide synthase 2): ExTRI2; PMID 28576827
- RELA (RELA proto-oncogene, NF-kB subunit): ExTRI2 (4 up, 0 down); PMID 31351496
- SNAI1 (snail family transcriptional repressor 1): ExTRI2 (2 up, 0 down); PMID 37380643
- SRF (serum response factor): ExTRI2; PMID 28165114
- TGFB1 (transforming growth factor beta 1): ExTRI2; PMID 29434913
- VIM (vimentin): ExTRI2; PMID 29434913

Repressed targets (2):
- EZH2 (enhancer of zeste 2 polycomb repressive complex 2 subunit): ExTRI2 (0 up, 2 down); PMID 26587974
- IL6 (interleukin 6): ExTRI2; PMID 19430534

Targets with no sign in the literature, given a positive sign by the database's default rules (7):
- CD163 (CD163 molecule): ExTRI2; PMID 35215110
- CDKN1A (cyclin dependent kinase inhibitor 1A): ExTRI2; PMID 24806090
- KRT1 (keratin 1): ExTRI2; PMID 17653042
- LOX (lysyl oxidase): ExTRI2; PMID 25118846
- RB1 (RB transcriptional corepressor 1): ExTRI2; PMID 8231258
- SUFU (SUFU negative regulator of hedgehog signaling): ExTRI2; PMID 25403183
- TGFBI (transforming growth factor beta induced): ExTRI2; PMID 17653042
